Measured equilibrium constants and enthalpies of enzyme-catalysed reactions
-D-galactose 1-phosphate(aq) =-D-glucose 1-phosphate(aq)
  Hansen R.G.; Craine E.M.; J. Biol. Chem.; 208 293 (1954). Method: paper chromatography. Buffer: acetate (0.005 mol dm-3) + cacodylate (0.005 mol dm-3).
  - K' 3, T 298.15 K, pH 7.1, rating C
-D-galactose 1-phosphate(aq) =-D-glucose 1-phosphate(aq)
  Leloir L.F.; Cardini C.E.; Cabib E.; Ann. Asoc. Quim. Argent.; 40 228 (1952). Method: paper chromatography and chemical analysis.
  - K' 3, T 310.15 K, pH 7.4, rating C

Thermodynamics of the reactions of UDPglucose 4-epimerase and UDPglucose-hexose 1-phosphate uridylyltransferase (EC 5.1.3.2&2.7.7.12), NIST TECRDB.